Adipocytokine signaling pathway (SBML model, repository biomodels-net/path2models)

Organism: Homo sapiens
Annotated as: KEGG hsa04920

Model of “Adipocytokine signaling pathway” in “Homo sapiens (human)”
Increased adipocyte volume and number are positively correlated with leptin production, and negatively correlated with production of adiponectin. Leptin is an important regulator of energy intake and metabolic rate primarily by acting at hypothalamic nuclei. Leptin exerts its anorectic effects by modulating the levels of neuropeptides such as NPY, AGRP, and alpha-MSH. This leptin action is through the JAK kinase, STAT3 phosphorylation, and nuclear transcriptional effect. Adiponectin lowers plasma glucose and FFAs. These effects are partly accounted for by adiponectin-induced AMPK activation, which in turn stimulates skeletal muscle fatty acid oxidation and glucose uptake. Furthermore, activation of AMPK by adiponectin suppresses endogenous glucose production, concomitantly with inhibition of PEPCK and G6Pase expression. The proinflammatory cytokine TNFalpha has been implicated as a link between obesity and insulin resistance. TNFalpha interferes with early steps of insulin signaling. Several data have shown that TNFalpha inhibits IRS1 tyrosine phosphorylation by promoting its serine phosphorylation. Among the serine/threonine kinases activated by TNFalpha, JNK, mTOR and IKK have been shown to be involved in this phosphorylation.
Original Entry
KGML comment: “Creation date: May 16, 2011 10:28:10 +0900 (GMT+09:00)”
KGML version was: 0.71

Compartments: Adipocytokine signaling pathway (size 1)

Species
- Ceramide: symbol qual_Ceramide; KEGG C00195; CHEBI:17761; CHEBI:52639. Original Kegg Entry Ceramide All given names: N-Acylsphingosine Ceramide Formula: C19H36NO3R
- Higher fatty acid: symbol qual_Higher_fatty_acid; KEGG C00638; CHEBI:15904. Original Kegg Entry Higher fatty acid All given names: Long-chain fatty acid Higher fatty acid Formula: C3H5O2R
- 9-cis-Retinoic acid: symbol qual_SId_cisRetinoic_acid; KEGG C15493. Original Kegg Entry 9-cis-Retinoic acid Formula: C20H28O2
- RELA: symbol qual_RELA; KEGG hsa:4790; KEGG hsa:5970; GeneID 4790; GeneID 5970; OMIM:164011; OMIM:164014; Ensembl ENSG00000109320; Ensembl ENSG00000173039. Original Kegg Entry Description for “NFKB1, DKFZp686C01211, EBP-1, KBF1, MGC54151, NF-kappa-B, NF-kappaB, NFKB-p105, NFKB-p50, NFkappaB, p105, p50”: nuclear factor of kappa light polypeptide gene enhancer in B-cells 1 Description for “RELA, MGC131774, NFKB3, p65”: v-rel reticuloendotheliosis viral oncogene homolog A (avian)
- NFKBI: symbol qual_NFKBI; KEGG hsa:4792; KEGG hsa:4793; KEGG hsa:4794; GeneID 4792; GeneID 4793; GeneID 4794; OMIM:164008; OMIM:604495. Original Kegg Entry Description for “NFKBIA, IKBA, MAD-3, NFKBI”: nuclear factor of kappa light polypeptide gene enhancer in B-cells inhibitor, alpha Description for “NFKBIB, IKBB, TRIP9”: nuclear factor of kappa light polypeptide gene enhancer in B-cells inhibitor, beta Description for “NFKBIE, IKBE”: nuclear factor of kappa light polypeptide gene enhancer in B-cells inhibitor, epsilon
- PTPN11: symbol qual_PTPN11; KEGG hsa:5781; GeneID 5781; OMIM:176876; Ensembl ENSG00000179295; UniProt Q06124 PTPN11; hgnc HGNC:9644; EC 3.1.3.48. Original Kegg Entry Description for “PTPN11, BPTP3, CFC, MGC14433, NS1, PTP-1D, PTP2C, SH-PTP2, SH-PTP3, SHP2”: protein tyrosine phosphatase, non-receptor type 11
- SOCS3: symbol qual_SOCS3; KEGG hsa:9021; GeneID 9021; OMIM:604176; Ensembl ENSG00000184557; UniProt O14543 SOCS3; UniProt Q6FI39; hgnc HGNC:19391. Original Kegg Entry Description for “SOCS3, ATOD4, CIS3, Cish3, MGC71791, SOCS-3, SSI-3, SSI3”: suppressor of cytokine signaling 3
- CPT1: symbol qual_CPT1; KEGG hsa:126129; KEGG hsa:1374; KEGG hsa:1375; GeneID 126129; GeneID 1374; GeneID 1375; OMIM:608846; OMIM:600528. Original Kegg Entry Description for “CPT1C, CATL1, CPT1-B, CPT1P, CPTI-B, CPTIC, FLJ23809”: carnitine palmitoyltransferase 1C (EC:2.3.1.21) Description for “CPT1A, CPT1, CPT1-L, L-CPT1”: carnitine palmitoyltransferase 1A (liver) (EC:2.3.1.21) Description for “CPT1B, CPT1-M, CPT1M, CPTI, CPTI-M, FLJ55729, FLJ58750, KIAA1670, M-CPT1, MCCPT1, MCPT1”: carnitine palmitoyltransferase 1B (muscle) (EC:2.3.1.21)
- G6PC: symbol qual_G6PC; KEGG hsa:2538; KEGG hsa:57818; GeneID 2538; GeneID 57818; OMIM:613742; OMIM:608058; Ensembl ENSG00000131482; Ensembl ENSG00000152254. Original Kegg Entry Description for “G6PC, G6PC1, G6PT, GSD1, GSD1a, MGC163350”: glucose-6-phosphatase, catalytic subunit (EC:3.1.3.9) Description for “G6PC2, IGRP, MGC141936”: glucose-6-phosphatase, catalytic, 2 (EC:3.1.3.9)
- PCK: symbol qual_PCK; KEGG hsa:5105; KEGG hsa:5106; GeneID 5105; GeneID 5106; OMIM:614168; OMIM:614095; Ensembl ENSG00000124253; Ensembl ENSG00000100889. Original Kegg Entry Description for “PCK1, MGC22652, PEPCK-C, PEPCK1, PEPCKC”: phosphoenolpyruvate carboxykinase 1 (soluble) (EC:4.1.1.32) Description for “PCK2, PEPCK, PEPCK-M, PEPCK2”: phosphoenolpyruvate carboxykinase 2 (mitochondrial) (EC:4.1.1.32)
- ACS: symbol qual_ACS; KEGG hsa:2180; KEGG hsa:2181; KEGG hsa:2182; KEGG hsa:23205; KEGG hsa:23305; KEGG hsa:51703; KEGG hsa:81616; GeneID 2180. Original Kegg Entry Description for “ACSL1, ACS1, FACL1, FACL2, LACS, LACS1, LACS2”: acyl-CoA synthetase long-chain family member 1 (EC:6.2.1.3) Description for “ACSL3, ACS3, FACL3, PRO2194”: acyl-CoA synthetase long-chain family member 3 (EC:6.2.1.3) Description for “ACSL4, ACS4, FACL4, LACS4, MRX63, MRX68”: acyl-CoA synthetase long-chain family member 4 (EC:6.2.1.3) Description for “ACSBG1, BG, BG1, BGM, FLJ30320, GR-LACS, KIAA0631, LPD, MGC14352”: acyl-CoA synthetase bubblegum family member 1 (EC:6.2.1.3) Description for “ACSL6, ACS2, FACL6, FLJ16173, KIAA0837, LACS_6, LACS2, LACS5”: acyl-C
- Diglyceride: symbol qual_Diglyceride; KEGG C00165; CHEBI:18035. Original Kegg Entry Diglyceride All given names: Diacylglycerol Diglyceride Formula: C5H6O5R2
- Malonyl-CoA: symbol qual_MalonylCoA; KEGG C00083; CHEBI:15531. Original Kegg Entry Malonyl coenzyme A All given names: Malonyl-CoA Malonyl coenzyme A Formula: C24H38N7O19P3S
- LEP: symbol qual_LEP; KEGG hsa:3952; GeneID 3952; OMIM:164160; Ensembl ENSG00000174697; UniProt P41159 LEP; UniProt A4D0Y8; hgnc HGNC:6553. Original Kegg Entry Description for “LEP, FLJ94114, OB, OBS”: leptin
- Acyl-CoA: symbol qual_AcylCoA; KEGG C00040; CHEBI:17984. Original Kegg Entry Acyl coenzyme A All given names: Acyl-CoA Acyl coenzyme A Formula: C22H35N7O17P3SR
- POMC: symbol qual_POMC; KEGG hsa:5443; GeneID 5443; OMIM:176830; Ensembl ENSG00000115138; UniProt P01189 POMC; UniProt Q53T23 POMC; UniProt Q6FHC8; hgnc HGNC:9201. Original Kegg Entry Description for “POMC, ACTH, CLIP, LPH, MSH, NPP, POC”: proopiomelanocortin
- PRKA: symbol qual_PRKA; KEGG hsa:51422; KEGG hsa:53632; KEGG hsa:5562; KEGG hsa:5563; KEGG hsa:5564; KEGG hsa:5565; KEGG hsa:5571; GeneID 51422. Original Kegg Entry Description for “PRKAG2, AAKG, AAKG2, CMH6, H91620p, WPWS”: protein kinase, AMP-activated, gamma 2 non-catalytic subunit Description for “PRKAG3, AMPKG3”: protein kinase, AMP-activated, gamma 3 non-catalytic subunit Description for “PRKAA1, AMPK, AMPKa1, MGC33776, MGC57364”: protein kinase, AMP-activated, alpha 1 catalytic subunit Description for “PRKAA2, AMPK, AMPK2, AMPKa2, PRKAA”: protein kinase, AMP-activated, alpha 2 catalytic subunit (EC:2.7.11.1) Description for “PRKAB1, AMPK, HAMPKb, MGC17785”: protein kinase, AMP-activated, beta 1 non-catalytic subunit Description
- ADIPOQ: symbol qual_ADIPOQ; KEGG hsa:9370; GeneID 9370; OMIM:605441; Ensembl ENSG00000181092; UniProt Q15848 ADIPOQ; UniProt A8K660; UniProt B2R773; hgnc HGNC:13633. Original Kegg Entry Description for “ADIPOQ, ACDC, ACRP30, ADIPQTL1, ADPN, APM-1, APM1, GBP28”: adiponectin, C1Q and collagen domain containing
- ACACB: symbol qual_ACACB; KEGG hsa:32; GeneID 32; OMIM:601557; Ensembl ENSG00000076555; UniProt O00763 ACACB; hgnc HGNC:85; EC 6.3.4.14; EC 6.4.1.2. Original Kegg Entry Description for “ACACB, ACC2, ACCB, HACC275”: acetyl-CoA carboxylase beta (EC:6.4.1.2 6.3.4.14)
- PPARA: symbol qual_PPARA; KEGG hsa:5465; GeneID 5465; OMIM:170998; Ensembl ENSG00000186951; UniProt Q07869 PPARA; UniProt F1D8S4; hgnc HGNC:9232. Original Kegg Entry Description for “PPARA, MGC2237, MGC2452, NR1C1, PPAR, PPARalpha, hPPAR”: peroxisome proliferator-activated receptor alpha
- ADIPOR: symbol qual_ADIPOR; KEGG hsa:51094; KEGG hsa:79602; GeneID 51094; GeneID 79602; OMIM:607945; OMIM:607946; Ensembl ENSG00000159346; Ensembl ENSG00000006831. Original Kegg Entry Description for “ADIPOR1, ACDCR1, CGI45, FLJ25385, FLJ42464, PAQR1, TESBP1A”: adiponectin receptor 1 Description for “ADIPOR2, ACDCR2, FLJ21432, MGC4640, PAQR2”: adiponectin receptor 2
- PRKCQ: symbol qual_PRKCQ; KEGG hsa:5588; GeneID 5588; OMIM:600448; Ensembl ENSG00000065675; UniProt Q04759 PRKCQ; hgnc HGNC:9410; EC 2.7.11.13. Original Kegg Entry Description for “PRKCQ, MGC126514, MGC141919, PRKCT, nPKC-theta”: protein kinase C, theta (EC:2.7.11.13)
- LEPR: symbol qual_LEPR; KEGG hsa:3953; GeneID 3953; OMIM:601007; Ensembl ENSG00000116678; UniProt P48357 LEPR; UniProt Q4G138; hgnc HGNC:6554. Original Kegg Entry Description for “LEPR, CD295, DKFZp686B1731, LEP-R, OB-R, OBR”: leptin receptor
- STK11: symbol qual_STK11; KEGG hsa:10645; KEGG hsa:6794; KEGG hsa:84254; GeneID 10645; GeneID 6794; GeneID 84254; OMIM:602216; OMIM:611411. Original Kegg Entry Description for “CAMKK2, CAMKK, CAMKKB, KIAA0787, MGC15254”: calcium/calmodulin-dependent protein kinase kinase 2, beta (EC:2.7.11.17) Description for “STK11, LKB1, PJS, hLKB1”: serine/threonine kinase 11 (EC:2.7.11.1) Description for “CAMKK1, CAMKKA, DKFZp761M0423, MGC34095”: calcium/calmodulin-dependent protein kinase kinase 1, alpha (EC:2.7.11.17)
- NPY: symbol qual_NPY; KEGG hsa:4852; GeneID 4852; OMIM:162640; Ensembl ENSG00000122585; UniProt P01303 NPY; UniProt A4D158; hgnc HGNC:7955. Original Kegg Entry Description for “NPY, PYY4”: neuropeptide Y
- RXR: symbol qual_RXR; KEGG hsa:6256; KEGG hsa:6257; KEGG hsa:6258; GeneID 6256; GeneID 6257; GeneID 6258; OMIM:180245; OMIM:180246. Original Kegg Entry Description for “RXRA, FLJ00280, FLJ00318, FLJ16020, FLJ16733, MGC102720, NR2B1”: retinoid X receptor, alpha Description for “RXRB, DAUDI6, H-2RIIBP, MGC1831, NR2B2, RCoR-1”: retinoid X receptor, beta Description for “RXRG, NR2B3, RXRC”: retinoid X receptor, gamma
- SLC2A: symbol qual_SLC2A; KEGG hsa:6513; KEGG hsa:6517; GeneID 6513; GeneID 6517; OMIM:138140; OMIM:138190; Ensembl ENSG00000117394; Ensembl ENSG00000181856. Original Kegg Entry Description for “SLC2A1, DYT17, DYT18, GLUT, GLUT1, GLUT1DS, MGC141895, MGC141896, PED”: solute carrier family 2 (facilitated glucose transporter), member 1 Description for “SLC2A4, GLUT4”: solute carrier family 2 (facilitated glucose transporter), member 4
- IKBKG: symbol qual_IKBKG; KEGG hsa:1147; KEGG hsa:3551; KEGG hsa:8517; GeneID 1147; GeneID 3551; GeneID 8517; OMIM:600664; OMIM:603258. Original Kegg Entry Description for “CHUK, IKBKA, IKK-alpha, IKK1, IKKA, NFKBIKA, TCF16”: conserved helix-loop-helix ubiquitous kinase Description for “IKBKB, FLJ33771, FLJ36218, FLJ38368, FLJ40509, IKK-beta, IKK2, IKKB, MGC131801, NFKBIKB”: inhibitor of kappa light polypeptide gene enhancer in B-cells, kinase beta (EC:2.7.11.10) Description for “IKBKG, AMCBX1, FIP-3, FIP3, Fip3p, IKK-gamma, IP, IP1, IP2, IPD2, NEMO”: inhibitor of kappa light polypeptide gene enhancer in B-cells, kinase gamma
- TNFRSF1B: symbol qual_TNFRSF1B; KEGG hsa:7133; GeneID 7133; OMIM:191191; Ensembl ENSG00000028137; UniProt P20333 TNFRSF1B; hgnc HGNC:11917. Original Kegg Entry Description for “TNFRSF1B, CD120b, TBPII, TNF-R-II, TNF-R75, TNFBR, TNFR1B, TNFR2, TNFR80, p75, p75TNFR”: tumor necrosis factor receptor superfamily, member 1B
- AGRP: symbol qual_AGRP; KEGG hsa:181; GeneID 181; OMIM:602311; Ensembl ENSG00000159723; UniProt O00253 AGRP; UniProt C6SUN5; hgnc HGNC:330. Original Kegg Entry Description for “AGRP, AGRT, ART, ASIP2, MGC118963”: agouti related protein homolog (mouse)
- STAT3: symbol qual_STAT3; KEGG hsa:6774; GeneID 6774; OMIM:102582; Ensembl ENSG00000168610; UniProt P40763 STAT3; hgnc HGNC:11364. Original Kegg Entry Description for “STAT3, APRF, FLJ20882, HIES, MGC16063”: signal transducer and activator of transcription 3 (acute-phase response factor)
- MAPK: symbol qual_MAPK; KEGG hsa:5599; KEGG hsa:5601; KEGG hsa:5602; GeneID 5599; GeneID 5601; GeneID 5602; OMIM:601158; OMIM:602896. Original Kegg Entry Description for “MAPK8, JNK, JNK1, JNK1A2, JNK21B1/2, PRKM8, SAPK1”: mitogen-activated protein kinase 8 Description for “MAPK9, JNK-55, JNK2, JNK2A, JNK2ALPHA, JNK2B, JNK2BETA, PRKM9, SAPK, p54a, p54aSAPK”: mitogen-activated protein kinase 9 (EC:2.7.11.24) Description for “MAPK10, FLJ12099, FLJ33785, JNK3, JNK3A, MGC50974, PRKM10, p493F12, p54bSAPK”: mitogen-activated protein kinase 10 (EC:2.7.11.24)
- AKT: symbol qual_AKT; KEGG hsa:10000; KEGG hsa:207; KEGG hsa:208; GeneID 10000; GeneID 207; GeneID 208; OMIM:611223; OMIM:164730. Original Kegg Entry Description for “AKT3, DKFZp434N0250, PKB-GAMMA, PKBG, PRKBG, RAC-PK-gamma, RAC-gamma, STK-2”: v-akt murine thymoma viral oncogene homolog 3 (protein kinase B, gamma) (EC:2.7.11.1) Description for “AKT1, AKT, MGC99656, PKB, PKB-ALPHA, PRKBA, RAC, RAC-ALPHA”: v-akt murine thymoma viral oncogene homolog 1 Description for “AKT2, PKBB, PKBBETA, PRKBB, RAC-BETA”: v-akt murine thymoma viral oncogene homolog 2
- MTOR: symbol qual_MTOR; KEGG hsa:2475; GeneID 2475; OMIM:601231; Ensembl ENSG00000198793; UniProt P42345 MTOR; hgnc HGNC:3942; EC 2.7.11.1. Original Kegg Entry Description for “MTOR, FLJ44809, FRAP, FRAP1, FRAP2, RAFT1, RAPT1”: mechanistic target of rapamycin (serine/threonine kinase) (EC:2.7.11.1)
- TRAF2: symbol qual_TRAF2; KEGG hsa:7186; GeneID 7186; OMIM:601895; Ensembl ENSG00000127191; UniProt Q12933 TRAF2; hgnc HGNC:12032. Original Kegg Entry Description for “TRAF2, MGC:45012, TRAP, TRAP3”: TNF receptor-associated factor 2
- IRS: symbol qual_IRS; KEGG hsa:3667; KEGG hsa:8471; KEGG hsa:8660; GeneID 3667; GeneID 8471; GeneID 8660; OMIM:147545; OMIM:603510. Original Kegg Entry Description for “IRS1, HIRS-1”: insulin receptor substrate 1 Description for “IRS4, IRS-4, PY160”: insulin receptor substrate 4 Description for “IRS2, IRS-2”: insulin receptor substrate 2
- TNFRSF1A: symbol qual_TNFRSF1A; KEGG hsa:7132; GeneID 7132; OMIM:191190; Ensembl ENSG00000067182; UniProt P19438 TNFRSF1A; hgnc HGNC:11916. Original Kegg Entry Description for “TNFRSF1A, CD120a, FPF, MGC19588, TBP1, TNF-R, TNF-R-I, TNF-R55, TNFAR, TNFR1, TNFR55, TNFR60, p55, p55-R, p60”: tumor necrosis factor receptor superfamily, member 1A
- CD36: symbol qual_CD36; KEGG hsa:948; GeneID 948; OMIM:173510; Ensembl ENSG00000135218; UniProt P16671 CD36; UniProt A4D1B1; hgnc HGNC:1663. Original Kegg Entry Description for “CD36, BDPLT10, CHDS7, FAT, GP3B, GP4, GPIV, PASIV, SCARB3”: CD36 molecule (thrombospondin receptor)
- PPARGC1A: symbol qual_PPARGC1A; KEGG hsa:10891; GeneID 10891; OMIM:604517; Ensembl ENSG00000109819; UniProt Q9UBK2 PPARGC1A; UniProt Q4W5M7 PPARGC1A; hgnc HGNC:9237. Original Kegg Entry Description for “PPARGC1A, LEM6, PGC-1(alpha), PGC-1v, PGC1, PGC1A, PPARGC1”: peroxisome proliferator-activated receptor gamma, coactivator 1 alpha
- TRADD: symbol qual_TRADD; KEGG hsa:8717; GeneID 8717; OMIM:603500; Ensembl ENSG00000102871; UniProt Q15628 TRADD; hgnc HGNC:12030. Original Kegg Entry Description for “TRADD, Hs.89862, MGC11078”: TNFRSF1A-associated via death domain
- JAK2: symbol qual_JAK2; KEGG hsa:3717; GeneID 3717; OMIM:147796; Ensembl ENSG00000096968; UniProt O60674 JAK2; hgnc HGNC:6192; EC 2.7.10.2. Original Kegg Entry Description for “JAK2, JTK10”: Janus kinase 2
- Fatty acid: symbol qual_Fatty_acid; KEGG C00162; CHEBI:35366. Original Kegg Entry Fatty acid Formula: CHO2R
- TNF: symbol qual_TNF; KEGG hsa:7124; GeneID 7124; OMIM:191160; Ensembl ENSG00000232810; UniProt P01375 TNF; UniProt C1K3N5; UniProt Q5STB3; hgnc HGNC:11892. Original Kegg Entry Description for “TNF, DIF, TNF-alpha, TNFA, TNFSF2”: tumor necrosis factor
- Insulin signaling pathway: symbol qual_Insulin_signaling_pathway; KEGG hsa04910. Original Kegg Entry Insulin signaling pathway - Homo sapiens (human)
- MAPK signaling pathway: symbol qual_MAPK_signaling_pathway; KEGG hsa04010. Original Kegg Entry MAPK signaling pathway - Homo sapiens (human)

Logical rules
- TNFRSF1A: 
   inputs: TNF (activates)
- TNFRSF1B: 
   inputs: TNF (activates)
- TRADD: 
   inputs: TNFRSF1A (activates)
- TRAF2: 
   inputs: TNFRSF1B (activates)
- IKBKG: 
   inputs: PRKCQ (activates)
- NFKBI: 
   inputs: IKBKG (activates)
- NFKBI: 
   inputs: RELA (regulates)
- IRS: 
   inputs: MAPK (inhibits)
- IRS: 
   inputs: IKBKG (inhibits)
- IRS: 
   inputs: SOCS3 (inhibits)
- LEPR: 
   inputs: SOCS3 (inhibits)
- JAK2: 
   inputs: SOCS3 (inhibits)
- LEPR: 
   inputs: LEP (activates)
- JAK2: 
   inputs: LEPR (activates)
- STAT3: 
   inputs: JAK2 (activates)
- PTPN11: 
   inputs: JAK2 (activates)
- AGRP: 
   inputs: PRKA (regulates)
- NPY: 
   inputs: PRKA (regulates)
- ADIPOR: 
   inputs: ADIPOQ (activates)
- SLC2A: 
   inputs: PRKA (activates)
- PCK: 
   inputs: PRKA (inhibits)
- G6PC: 
   inputs: PRKA (inhibits)
- PPARA: 
   inputs: ADIPOR (activates)
- PPARA: 
   inputs: LEPR (activates)
- ACACB: 
   inputs: PRKA (inhibits)
- SOCS3: 
   inputs: RELA (activates)
- SOCS3: 
   inputs: STAT3 (activates)
- POMC: 
   inputs: STAT3 (activates)
- CPT1: 
   inputs: STAT3 (activates)
- PRKA: 
   inputs: STAT3 (inhibits)
- PPARGC1A: 
   inputs: STAT3 (inhibits)
- CPT1: 
   inputs: PPARA (activates)
- CPT1: 
   inputs: ACACB (regulates)
- Fatty acid: 
   inputs: CD36 (regulates)
- Fatty acid: 
   inputs: ACS (regulates)
- Ceramide: 
   inputs: AKT (regulates)
- 9-cis-Retinoic acid: 
   inputs: RXR (regulates)
- Higher fatty acid: 
   inputs: PPARA (regulates)
- Diglyceride: 
   inputs: PRKCQ (regulates)
- TRAF2: 
   inputs: TRADD (activates)
- MTOR: 
   inputs: TRAF2 (activates)
- MAPK: 
   inputs: TRAF2 (activates)
- IKBKG: 
   inputs: TRAF2 (activates)
- STK11: 
   inputs: ADIPOR (regulates)
- PRKA: 
   inputs: STK11 (regulates)
- IRS: 
   inputs: MTOR (inhibits)
- MAPK: 
   inputs: PRKCQ (activates)
- STK11: 
   inputs: LEPR (activates)
- ACS: 
   inputs: CPT1 (regulates)